Repurposing L-Menthol for Systems Medicine and Cancer Therapeutics? L-Menthol Induces Apoptosis through Caspase 10 and by Suppressing HSP90
Repurposing L-Menthol for Systems Medicine and Cancer Therapeutics? L-Menthol Induces Apoptosis through Caspase 10 and by Suppressing HSP90. Uzma Faridi, et al. OMICS. 2016 Jan 1;20(1):53-64. PMC4739352, FIG. 9.

Model predicting the possible mode of action of L-menthol. As described, the initial response is through Caspase 10 and followed by Caspase 3 and Caspase 7. Caspase 10 may also influence the activation of BID to tBID. This step is inhibited by HSP90, but due to lower expression in L-menthol-treated cell, the availability of HSP90 decreases. After release of cytochrome c from mitochondria, APAF1 and Caspase 9 induce Caspase 3 and Caspase 7 towards apoptosis. HSP90 may not be available in sufficient amount to trigger the AKT- and NFkB-mediated survival pathway. Similarly, BAD (a pro-apoptotic factor) is released from the complex “BAD and BCL-xL” due to low availability of HSP90.

Candidate Homo sapiens genes, from OCR of the figure and alias matching: MADD, RIPK1, TRADD, IGF1, BAD, BID, APAF1
